DNA-containing-a-Apyrimidinic-Sites (cpd26906) in ModelSEED biochemistry

formula C5H8O10P2R2, charge -2; SMILES *OP(=O)([O-])OC[C@H]1O[C@@H](O)C[C@@H]1OP(=O)([O-])O*

Synonyms: DNA with removed adenine mismatch leaving an AP site; DNA-containing-aPurinic-Sites; a DNA containing an apurinic site; a DNA containing an apyrimidinic site; an apurinic site within DNA; an apyrimidinic site in DNA

MetaCyc DNA-containing-a-Apyrimidinic-Sites, DNA-containing-aPurinic-Sites

Formed in:
- Damaged-DNA-Pyrimidine <=> DNA-containing-a-Apyrimidinic-Sites (rxn26016, EC 4.2.99.18)
- 2 H2O + DNA-deoxycytidine-dimer <=> 2 DNA-containing-a-Apyrimidinic-Sites + 4,5-diamino-1,2,4a,4b,7,8,8a,8b-octahydro-1,3,6,8-tetraazabiphenylene-2,7-dione (rxn41863, EC 3.2.2.17)
- H2O + DNA-containing-diamino-hydro-formamidops <=> 2,6-Diamino-4-hydroxy-5-(N-methyl)formamidopyrimidine + DNA-containing-a-Apyrimidinic-Sites (rxn43097, EC 3.2.2.23)
- 2 H2O + DNA-deoxycytidine-thymidine-dimer <=> 2 DNA-containing-a-Apyrimidinic-Sites + 5-amino-4a-methyl-1,2,3,4,4a,4b,7,8,8a,8b-decahydro-1,3,6,8-tetraazabiphenylene-2,4,7-trione (rxn43638)
- H2O + DNA-with-Uracils <=> Uracil + DNA-containing-a-Apyrimidinic-Sites (rxn44916, EC 3.2.2.27)
- H2O + DNA-With-Hypoxanthines <=> HYXN + DNA-containing-a-Apyrimidinic-Sites (rxn45063, EC 3.2.2.15)
- 2 H2O + DNA-thymidine-dimer <=> 2 DNA-containing-a-Apyrimidinic-Sites + 4a,4b-dimethylhexahydro-1,3,6,8-tetraazabiphenylene-2,4,5,7-tetrone (rxn45310)
- H2O + DNA-with-mismatch <=> Thymine + DNA-containing-a-Apyrimidinic-Sites (rxn45852, EC 3.2.2.29)
- H2O + DNA-With-GO <=> 8-Oxoguanine + DNA-containing-a-Apyrimidinic-Sites (rxn45927)
- H2O + DNA-Adenines <=> Adenine + DNA-containing-a-Apyrimidinic-Sites (rxn46657, EC 3.2.2.31)
- H2O + DNA-3-methyladenines <=> 3-Methyladenine + DNA-containing-a-Apyrimidinic-Sites (rxn47448, EC 3.2.2.20)
- H2O + DNA-with-mismatch <=> Uracil + DNA-containing-a-Apyrimidinic-Sites (rxn48061)
- H2O + a 5-carboxycytosine in DNA <=> DNA-containing-a-Apyrimidinic-Sites + 5-carboxycytosine (rxn57907)
- H2O + a 5-formylcytosine in DNA <=> DNA-containing-a-Apyrimidinic-Sites + 5-formylcytosine (rxn59534)
Consumed in:
- dATP + DNA-containing-a-Apyrimidinic-Sites <=> Deoxyribose triphosphate + DNA-Adenines (rxn57085)
- dGTP + DNA-containing-a-Apyrimidinic-Sites <=> Deoxyribose triphosphate + DNA-Guanines (rxn58966)